TBC1D7: pathway-derived functional interactions
Reactome functional interaction network. Organism: Homo sapiens.

- TBC1D7 is functionally linked, without direction, to [same complex, shared input] TSC1, TSC2.